SBML model, repository wikipathways/sr24-curation: PPAR signaling
Converted automatically from a diagram. The converter did not recognize some arrows, so a reaction below may stand for an inhibition or another kind of link.

Publication: PMID 15828221
Annotated as: KEGG path:mmu03320

Cellular Process Peroxisome proliferator-activated receptors (PPARs) are nuclear hormone receptors that are activated by fatty acids and their derivatives. PPAR has three subtypes (PPARalpha, beta/delta, and gamma) showing different expression patterns in vertebrates. Each of them is encoded in a separate gene and binds fatty acids and eicosanoids. PPARalpha plays a role in the clearance of circulating or cellular lipids via the regulation of gene expression involved in lipid metabolism in liver and skeletal muscle. PPARbeta/delta is involved in lipid oxidation and cell proliferation. PPARgamma promotes adipocyte differentiation to enhance blood glucose uptake.
Proteins on this pathway have targeted assays available via the [https://assays.cancer.gov/available_assays?wp_id=WP3942 CPTAC Assay Portal] This pathway was inferred from Mus musculus pathway "PPAR signaling pathway", WP2316 revision 69143, with a 92.0% conversion rate.
[TRANSCRIPTION_TRANSLATION:f7b06] Invalid interaction type. [TRANSCRIPTION_TRANSLATION:bbd4f] Invalid interaction type. [TRANSCRIPTION_TRANSLATION:de65b] Invalid interaction type. [TRANSCRIPTION_TRANSLATION:d4537] Invalid interaction type. [TRANSCRIPTION_TRANSLATION:b7c85] Invalid interaction type. [TRANSCRIPTION_TRANSLATION:b2fd9] Invalid interaction type. [TRANSCRIPTION_TRANSLATION:ef92b] Invalid interaction type. [TRANSCRIPTION_TRANSLATION:e84ca] Invalid interaction type. [TRANSCRIPTION_TRANSLATION:idfd9ee507] Invalid interaction type. [TRANSCRIPTION_TRANSLATION:ecd75] Invalid interaction type. [TRANSCRIPTION_TRANSLATION:ec99e] Invalid interaction type. [TRANSCRIPTION_TRANSLATION:b1f6e] Invalid interaction type. [TRANSCRIPTION_TRANSLATION:eaaea] Invalid interaction type. [TRANSCRIPTION_TRANSLATION:ab94a] Invalid interaction type. [TRANSCRIPTION_TRANSLATION:f4b03] Invalid interaction type. [TRANSCRIPTION_TRANSLATION:b4383] Invalid interaction type. [TRANSCRIPTION_TRANSLATION:c3794] Invalid interaction type. [TRANSCRIPTION_TRANSLATION:f54f9] Invalid interaction type. [TRANSCRIPTION_TRANSLATION:b862c] Invalid interaction type. [TRANSCRIPTION_TRANSLATION:cf710] Invalid interaction type. [TRANSCRIPTION_TRANSLATION:f5a3e] Invalid interaction type. [Label:aa44b] Label cannot be part of reaction. Tranforming to Unknown [Label:c5522] Label cannot be part of reaction. Tranforming to Unknown [Label:c3d78] Label cannot be part of reaction. Tranforming to Unknown [UnknownPositiveInfluenceReaction:c5cb9] Reaction should contain only one reactant and one product. [UnknownPositiveInfluenceReaction:ac886] Reaction should contain only one reactant and one product. [UnknownPositiveInfluenceReaction:idc0f50852] Reaction should contain only one reactant and one product. [UnknownPositiveInfluenceReaction:ef236] Reaction should contain only one reactant and one product. [UnknownPositiveInfluenceReaction:eb591] Reaction should contain only one reactant and one product. [UnknownPositiveInfluenceReaction:c120f] Reaction should contain only one reactant and one product.


Species
- SLC27A4: symbol species_0; initial 0; Ensembl ENSG00000167114. Original kegg element: gene;12;mmu:225579 mmu:26457 mmu:26458 mmu:26459 mmu:26569 Homology Mapping from Mus musculus to Homo sapiens: Original ID = L:26569
- ACSBG1: symbol species_1; initial 0; Ensembl ENSG00000103740. Original kegg element: gene;28;mmu:14081 mmu:216739 mmu:328845 mmu:433256 mmu:50790 mmu:74205 mmu:94180 Homology Mapping from Mus musculus to Homo sapiens: Original ID = L:94180
- CD36: symbol species_2; initial 0; Ensembl ENSG00000135218. Original kegg element: gene;31;mmu:12491 Homology Mapping from Mus musculus to Homo sapiens: Original ID = L:12491
- Ketogenesis: symbol species_3; initial 0
- PLTP: symbol species_4; initial 0; Ensembl ENSG00000100979. Original kegg element: gene;47;mmu:18830 Homology Mapping from Mus musculus to Homo sapiens: Original ID = L:18830
- unsaturated fatty acids: symbol species_5; initial 0; CHEBI:27208
- saturated fatty acids: symbol species_6; initial 0; CHEBI:26607
- unsaturated fatty acids: symbol species_7; initial 0; CHEBI:27208
- Glycerophospholipid metabolism: symbol species_8; initial 0. Original kegg element: map;52;path:mmu00564
- PCK1: symbol species_9; initial 0; Ensembl ENSG00000124253. Original kegg element: gene;9;mmu:18534 mmu:74551 Homology Mapping from Mus musculus to Homo sapiens: Original ID = L:18534
- FABP4: symbol species_10; initial 0; Ensembl ENSG00000170323. Original kegg element: gene;40;mmu:11770 Homology Mapping from Mus musculus to Homo sapiens: Original ID = L:11770
- CYP4A11: symbol species_11; initial 0; Ensembl ENSG00000187048. Original kegg element: gene;24;mmu:100040843 mmu:13117 mmu:13118 mmu:13119 mmu:230639 mmu:277753 mmu:435802 mmu:640109 mmu:666168 Homology Mapping from Mus musculus to Homo sapiens: Original ID = L:13117
- CD36: symbol species_12; initial 0; Ensembl ENSG00000135218. Original kegg element: gene;11;mmu:12491 Homology Mapping from Mus musculus to Homo sapiens: Original ID = L:12491
- NR1H3: symbol species_13; initial 0; Ensembl ENSG00000025434. Original kegg element: gene;59;mmu:22259 Homology Mapping from Mus musculus to Homo sapiens: Original ID = L:22259
- SORBS1: symbol species_14; initial 0; Ensembl ENSG00000095637. Original kegg element: gene;38;mmu:20411 Homology Mapping from Mus musculus to Homo sapiens: Original ID = L:20411
- CPT1A: symbol species_15; initial 0; Ensembl ENSG00000110090. Original kegg element: gene;27;mmu:12894 mmu:12895 mmu:78070 Homology Mapping from Mus musculus to Homo sapiens: Original ID = L:12894
- FABP7: symbol species_16; initial 0; Ensembl ENSG00000164434. Original kegg element: gene;13;mmu:11770 mmu:12140 mmu:14077 mmu:14079 mmu:14080 mmu:16204 mmu:16592 Homology Mapping from Mus musculus to Homo sapiens: Original ID = L:12140
- RXRB: symbol species_17; initial 0; Ensembl ENSG00000204231. Original kegg element: gene;19;mmu:20181 mmu:20182 mmu:20183 Homology Mapping from Mus musculus to Homo sapiens: Original ID = L:20182
- Cholesterol metabolism: symbol species_18; initial 0
- CYP4A11: symbol species_19; initial 0; Ensembl ENSG00000187048. Original kegg element: gene;24;mmu:100040843 mmu:13117 mmu:13118 mmu:13119 mmu:230639 mmu:277753 mmu:435802 mmu:640109 mmu:666168 Homology Mapping from Mus musculus to Homo sapiens: Original ID = L:435802
- ME1: symbol species_20; initial 0; Ensembl ENSG00000065833. Original kegg element: gene;65;mmu:17436 Homology Mapping from Mus musculus to Homo sapiens: Original ID = L:17436
- mmu:11770 mmu:12140 mmu:14077 mmu:14079 mmu:14080 mmu:16204 mmu:16592: symbol species_21; initial 0
- Lipogenesis: symbol species_22; initial 0
- EHHADH: symbol species_23; initial 0; Ensembl ENSG00000113790. Original kegg element: gene;25;mmu:74147 Homology Mapping from Mus musculus to Homo sapiens: Original ID = L:74147
- Adaptive thermogenesis: symbol species_24; initial 0
- ANGPTL4: symbol species_25; initial 0; Ensembl ENSG00000167772. Original kegg element: gene;41;mmu:57875 Homology Mapping from Mus musculus to Homo sapiens: Original ID = L:57875
- eicosanoid: symbol species_26; initial 0; CHEBI:23899
- ACAA1: symbol species_27; initial 0; Ensembl ENSG00000060971. Original kegg element: gene;21;mmu:113868 mmu:235674 Homology Mapping from Mus musculus to Homo sapiens: Original ID = L:235674
- FABP6: symbol species_28; initial 0; Ensembl ENSG00000170231. Original kegg element: gene;13;mmu:11770 mmu:12140 mmu:14077 mmu:14079 mmu:14080 mmu:16204 mmu:16592 Homology Mapping from Mus musculus to Homo sapiens: Original ID = L:16204
- ACSL6: symbol species_29; initial 0; Ensembl ENSG00000164398. Original kegg element: gene;28;mmu:14081 mmu:216739 mmu:328845 mmu:433256 mmu:50790 mmu:74205 mmu:94180 Homology Mapping from Mus musculus to Homo sapiens: Original ID = L:216739
- SCD: symbol species_30; initial 0; Ensembl ENSG00000099194. Original kegg element: gene;55;mmu:20249 mmu:20250 mmu:30049 mmu:329065 Homology Mapping from Mus musculus to Homo sapiens: Original ID = L:20250
- CYP27A1: symbol species_31; initial 0; Ensembl ENSG00000135929. Original kegg element: gene;60;mmu:104086 Homology Mapping from Mus musculus to Homo sapiens: Original ID = L:104086
- RXRA: symbol species_32; initial 0; Ensembl ENSG00000186350. Original kegg element: gene;17;mmu:20181 mmu:20182 mmu:20183 Homology Mapping from Mus musculus to Homo sapiens: Original ID = L:20181
- ACADL: symbol species_33; initial 0; Ensembl ENSG00000115361. Original kegg element: gene;23;mmu:11363 Homology Mapping from Mus musculus to Homo sapiens: Original ID = L:11363
- NSAIDs: symbol species_34; initial 0; CHEBI:35475
- FABP4: symbol species_35; initial 0; Ensembl ENSG00000170323. Original kegg element: gene;13;mmu:11770 mmu:12140 mmu:14077 mmu:14079 mmu:14080 mmu:16204 mmu:16592 Homology Mapping from Mus musculus to Homo sapiens: Original ID = L:11770
- 9-cis-Retinoic acid: symbol species_36; initial 0; HMDB HMDB0002369
- PCK2: symbol species_37; initial 0; Ensembl ENSG00000100889. Original kegg element: gene;9;mmu:18534 mmu:74551 Homology Mapping from Mus musculus to Homo sapiens: Original ID = L:74551
- CYP4A11: symbol species_38; initial 0; Ensembl ENSG00000187048. Original kegg element: gene;24;mmu:100040843 mmu:13117 mmu:13118 mmu:13119 mmu:230639 mmu:277753 mmu:435802 mmu:640109 mmu:666168 Homology Mapping from Mus musculus to Homo sapiens: Original ID = L:13118
- Adipocytokine signaling pathway: symbol species_39; initial 0. Original kegg element: map;34;path:mmu04920
- SLC27A5: symbol species_40; initial 0; Ensembl ENSG00000083807. Original kegg element: gene;12;mmu:225579 mmu:26457 mmu:26458 mmu:26459 mmu:26569 Homology Mapping from Mus musculus to Homo sapiens: Original ID = L:26459
- MMP1: symbol species_41; initial 0; Ensembl ENSG00000196611. Original kegg element: gene;39;mmu:83995 mmu:83996 Homology Mapping from Mus musculus to Homo sapiens: Original ID = L:83995
- RXRA: symbol species_42; initial 0; Ensembl ENSG00000186350. Original kegg element: gene;15;mmu:20181 mmu:20182 mmu:20183 Homology Mapping from Mus musculus to Homo sapiens: Original ID = L:20181
- ACOX1: symbol species_43; initial 0; Ensembl ENSG00000161533. Original kegg element: gene;42;mmu:11430 mmu:80911 mmu:93732 Homology Mapping from Mus musculus to Homo sapiens: Original ID = L:11430
- APOA5: symbol species_44; initial 0; Ensembl ENSG00000110243. Original kegg element: gene;64;mmu:66113 Homology Mapping from Mus musculus to Homo sapiens: Original ID = L:66113
- SLC27A2: symbol species_45; initial 0; Ensembl ENSG00000140284. Original kegg element: gene;12;mmu:225579 mmu:26457 mmu:26458 mmu:26459 mmu:26569 Homology Mapping from Mus musculus to Homo sapiens: Original ID = L:26458
- ebf78: symbol species_46; initial 0
- SLC27A1: symbol species_47; initial 0; Ensembl ENSG00000130304. Original kegg element: gene;36;mmu:26457 mmu:26569 Homology Mapping from Mus musculus to Homo sapiens: Original ID = L:26457
- SCD: symbol species_48; initial 0; Ensembl ENSG00000099194. Original kegg element: gene;55;mmu:20249 mmu:20250 mmu:30049 mmu:329065 Homology Mapping from Mus musculus to Homo sapiens: Original ID = L:329065
- ACSL3: symbol species_49; initial 0; Ensembl ENSG00000123983. Original kegg element: gene;28;mmu:14081 mmu:216739 mmu:328845 mmu:433256 mmu:50790 mmu:74205 mmu:94180 Homology Mapping from Mus musculus to Homo sapiens: Original ID = L:74205
- PPARG: symbol species_50; initial 0; Ensembl ENSG00000132170. Original kegg element: gene;18;mmu:19016 Homology Mapping from Mus musculus to Homo sapiens: Original ID = L:19016
- CYP4A11: symbol species_51; initial 0; Ensembl ENSG00000187048. Original kegg element: gene;24;mmu:100040843 mmu:13117 mmu:13118 mmu:13119 mmu:230639 mmu:277753 mmu:435802 mmu:640109 mmu:666168 Homology Mapping from Mus musculus to Homo sapiens: Original ID = L:100040843
- ACSL4: symbol species_52; initial 0; Ensembl ENSG00000068366. Original kegg element: gene;28;mmu:14081 mmu:216739 mmu:328845 mmu:433256 mmu:50790 mmu:74205 mmu:94180 Homology Mapping from Mus musculus to Homo sapiens: Original ID = L:50790
- RXRB: symbol species_53; initial 0; Ensembl ENSG00000204231. Original kegg element: gene;17;mmu:20181 mmu:20182 mmu:20183 Homology Mapping from Mus musculus to Homo sapiens: Original ID = L:20182
- FABP3: symbol species_54; initial 0; Ensembl ENSG00000121769. Original kegg element: gene;13;mmu:11770 mmu:12140 mmu:14077 mmu:14079 mmu:14080 mmu:16204 mmu:16592 Homology Mapping from Mus musculus to Homo sapiens: Original ID = L:14077
- MMP1: symbol species_55; initial 0; Ensembl ENSG00000196611. Original kegg element: gene;39;mmu:83995 mmu:83996 Homology Mapping from Mus musculus to Homo sapiens: Original ID = L:83996
- ACOX3: symbol species_56; initial 0; Ensembl ENSG00000087008. Original kegg element: gene;42;mmu:11430 mmu:80911 mmu:93732 Homology Mapping from Mus musculus to Homo sapiens: Original ID = L:80911
- SCD: symbol species_57; initial 0; Ensembl ENSG00000099194. Original kegg element: gene;55;mmu:20249 mmu:20250 mmu:30049 mmu:329065 Homology Mapping from Mus musculus to Homo sapiens: Original ID = L:30049
- Synthesis and degradation of ketone bodies: symbol species_58; initial 0. Original kegg element: map;50;path:mmu00072
- Fatty acid transport: symbol species_59; initial 0
- CYP8B1: symbol species_60; initial 0; Ensembl ENSG00000180432. Original kegg element: gene;58;mmu:13124 Homology Mapping from Mus musculus to Homo sapiens: Original ID = L:13124
- APOC3: symbol species_61; initial 0; Ensembl ENSG00000110245. Original kegg element: gene;57;mmu:11814 Homology Mapping from Mus musculus to Homo sapiens: Original ID = L:11814
- mmu:225579 mmu:26457 mmu:26458 mmu:26459 mmu:26569: symbol species_62; initial 0
- ACSBG2: symbol species_63; initial 0; Ensembl ENSG00000130377. Original kegg element: gene;28;mmu:14081 mmu:216739 mmu:328845 mmu:433256 mmu:50790 mmu:74205 mmu:94180 Homology Mapping from Mus musculus to Homo sapiens: Original ID = L:328845
- cd2f5: symbol species_64; initial 0
- unsaturated fatty acids: symbol species_65; initial 0; CHEBI:27208
- FABP2: symbol species_66; initial 0; Ensembl ENSG00000145384. Original kegg element: gene;13;mmu:11770 mmu:12140 mmu:14077 mmu:14079 mmu:14080 mmu:16204 mmu:16592 Homology Mapping from Mus musculus to Homo sapiens: Original ID = L:14079
- RXRG: symbol species_67; initial 0; Ensembl ENSG00000143171. Original kegg element: gene;17;mmu:20181 mmu:20182 mmu:20183 Homology Mapping from Mus musculus to Homo sapiens: Original ID = L:20183
- CYP4A11: symbol species_68; initial 0; Ensembl ENSG00000187048. Original kegg element: gene;24;mmu:100040843 mmu:13117 mmu:13118 mmu:13119 mmu:230639 mmu:277753 mmu:435802 mmu:640109 mmu:666168 Homology Mapping from Mus musculus to Homo sapiens: Original ID = L:666168
- DBI: symbol species_69; initial 0; Ensembl ENSG00000155368. Original kegg element: gene;63;mmu:13167 Homology Mapping from Mus musculus to Homo sapiens: Original ID = L:13167
- LPL: symbol species_70; initial 0; Ensembl ENSG00000175445. Original kegg element: gene;30;mmu:16956 Homology Mapping from Mus musculus to Homo sapiens: Original ID = L:16956
- Lipid transport: symbol species_71; initial 0
- Ubiquitination: symbol species_72; initial 0
- Fatty acid metabolism: symbol species_73; initial 0. Original kegg element: map;35;path:mmu00071
- RXRG: symbol species_74; initial 0; Ensembl ENSG00000143171. Original kegg element: gene;19;mmu:20181 mmu:20182 mmu:20183 Homology Mapping from Mus musculus to Homo sapiens: Original ID = L:20183
- PLIN1: symbol species_75; initial 0; Ensembl ENSG00000166819. Original kegg element: gene;10;mmu:103968 Homology Mapping from Mus musculus to Homo sapiens: Original ID = L:103968
- ccaaf: symbol species_76; initial 0
- OLR1: symbol species_77; initial 0; Ensembl ENSG00000173391. Original kegg element: gene;29;mmu:108078 Homology Mapping from Mus musculus to Homo sapiens: Original ID = L:108078
- RXRA: symbol species_78; initial 0; Ensembl ENSG00000186350. Original kegg element: gene;19;mmu:20181 mmu:20182 mmu:20183 Homology Mapping from Mus musculus to Homo sapiens: Original ID = L:20181
- ciprofibrate: symbol species_79; initial 0; CHEBI:50867
- ACSL1: symbol species_80; initial 0; Ensembl ENSG00000151726. Original kegg element: gene;28;mmu:14081 mmu:216739 mmu:328845 mmu:433256 mmu:50790 mmu:74205 mmu:94180 Homology Mapping from Mus musculus to Homo sapiens: Original ID = L:14081
- Cell survival: symbol species_81; initial 0
- FABP5: symbol species_82; initial 0; Ensembl ENSG00000164687. Original kegg element: gene;13;mmu:11770 mmu:12140 mmu:14077 mmu:14079 mmu:14080 mmu:16204 mmu:16592 Homology Mapping from Mus musculus to Homo sapiens: Original ID = L:16592
- PPARA: symbol species_83; initial 0; Ensembl ENSG00000186951. Original kegg element: gene;14;mmu:19013 Homology Mapping from Mus musculus to Homo sapiens: Original ID = L:19013
- FABP1: symbol species_84; initial 0; Ensembl ENSG00000163586. Original kegg element: gene;44;mmu:14080 Homology Mapping from Mus musculus to Homo sapiens: Original ID = L:14080
- e5513: symbol species_85; initial 0
- PPARD: symbol species_86; initial 0; Ensembl ENSG00000112033. Original kegg element: gene;16;mmu:19015 Homology Mapping from Mus musculus to Homo sapiens: Original ID = L:19015
- ACOX2: symbol species_87; initial 0; Ensembl ENSG00000168306. Original kegg element: gene;42;mmu:11430 mmu:80911 mmu:93732 Homology Mapping from Mus musculus to Homo sapiens: Original ID = L:93732
- SLC27A4: symbol species_88; initial 0; Ensembl ENSG00000167114. Original kegg element: gene;36;mmu:26457 mmu:26569 Homology Mapping from Mus musculus to Homo sapiens: Original ID = L:26569
- UCP1: symbol species_89; initial 0; Ensembl ENSG00000109424. Original kegg element: gene;66;mmu:22227 Homology Mapping from Mus musculus to Homo sapiens: Original ID = L:22227
- d38df: symbol species_90; initial 0
- Fatty acid oxidation: symbol species_91; initial 0
- FABP1: symbol species_92; initial 0; Ensembl ENSG00000163586. Original kegg element: gene;13;mmu:11770 mmu:12140 mmu:14077 mmu:14079 mmu:14080 mmu:16204 mmu:16592 Homology Mapping from Mus musculus to Homo sapiens: Original ID = L:14080
- CPT2: symbol species_93; initial 0; Ensembl ENSG00000157184. Original kegg element: gene;26;mmu:12896 Homology Mapping from Mus musculus to Homo sapiens: Original ID = L:12896
- GK2: symbol species_94; initial 0; Ensembl ENSG00000196475. Original kegg element: gene;8;mmu:14626 mmu:14933 Homology Mapping from Mus musculus to Homo sapiens: Original ID = L:14626
- CPT1B: symbol species_95; initial 0; Ensembl ENSG00000205560. Original kegg element: gene;27;mmu:12894 mmu:12895 mmu:78070 Homology Mapping from Mus musculus to Homo sapiens: Original ID = L:12895
- cfbae: symbol species_96; initial 0
- FADS2: symbol species_97; initial 0; Ensembl ENSG00000134824. Original kegg element: gene;56;mmu:56473 Homology Mapping from Mus musculus to Homo sapiens: Original ID = L:56473
- APOA1: symbol species_98; initial 0; Ensembl ENSG00000118137. Original kegg element: gene;61;mmu:11806 Homology Mapping from Mus musculus to Homo sapiens: Original ID = L:11806
- PDPK1: symbol species_99; initial 0; Ensembl ENSG00000140992. Original kegg element: gene;45;mmu:18607 Homology Mapping from Mus musculus to Homo sapiens: Original ID = L:18607
- Primary bile acid biosynthesis: symbol species_100; initial 0. Original kegg element: map;51;path:mmu00120
- HMGCS2: symbol species_101; initial 0; Ensembl ENSG00000134240. Original kegg element: gene;37;mmu:15360 Homology Mapping from Mus musculus to Homo sapiens: Original ID = L:15360
- AQP7: symbol species_102; initial 0; Ensembl ENSG00000165269. Original kegg element: gene;7;mmu:11832 Homology Mapping from Mus musculus to Homo sapiens: Original ID = L:11832
- ILK: symbol species_103; initial 0; Ensembl ENSG00000166333. Original kegg element: gene;43;mmu:16202 Homology Mapping from Mus musculus to Homo sapiens: Original ID = L:16202
- ACADM: symbol species_104; initial 0; Ensembl ENSG00000117054. Original kegg element: gene;22;mmu:11364 Homology Mapping from Mus musculus to Homo sapiens: Original ID = L:11364
- SLC27A6: symbol species_105; initial 0; Ensembl ENSG00000113396. Original kegg element: gene;12;mmu:225579 mmu:26457 mmu:26458 mmu:26459 mmu:26569 Homology Mapping from Mus musculus to Homo sapiens: Original ID = L:225579
- Ubc: symbol species_106; initial 0. Original kegg element: gene;62;mmu:22190 No homologues found for original id L:22190
- RXRB: symbol species_107; initial 0; Ensembl ENSG00000204231. Original kegg element: gene;15;mmu:20181 mmu:20182 mmu:20183 Homology Mapping from Mus musculus to Homo sapiens: Original ID = L:20182
- CYP4A11: symbol species_108; initial 0; Ensembl ENSG00000187048. Original kegg element: gene;24;mmu:100040843 mmu:13117 mmu:13118 mmu:13119 mmu:230639 mmu:277753 mmu:435802 mmu:640109 mmu:666168 Homology Mapping from Mus musculus to Homo sapiens: Original ID = L:230639
- SLC27A1: symbol species_109; initial 0; Ensembl ENSG00000130304. Original kegg element: gene;12;mmu:225579 mmu:26457 mmu:26458 mmu:26459 mmu:26569 Homology Mapping from Mus musculus to Homo sapiens: Original ID = L:26457
- FABP3: symbol species_110; initial 0; Ensembl ENSG00000121769. Original kegg element: gene;32;mmu:14077 Homology Mapping from Mus musculus to Homo sapiens: Original ID = L:14077
- Thiazolidine derivative: symbol species_111; initial 0; CHEBI:35622
- CYP7A1: symbol species_112; initial 0; Ensembl ENSG00000167910. Original kegg element: gene;33;mmu:13122 Homology Mapping from Mus musculus to Homo sapiens: Original ID = L:13122
- SCP2: symbol species_113; initial 0; Ensembl ENSG00000116171. Original kegg element: gene;20;mmu:20280 Homology Mapping from Mus musculus to Homo sapiens: Original ID = L:20280
- RXRG: symbol species_114; initial 0; Ensembl ENSG00000143171. Original kegg element: gene;15;mmu:20181 mmu:20182 mmu:20183 Homology Mapping from Mus musculus to Homo sapiens: Original ID = L:20183
- b2604: symbol species_115; initial 0
- CYP4A11: symbol species_116; initial 0; Ensembl ENSG00000187048. Original kegg element: gene;24;mmu:100040843 mmu:13117 mmu:13118 mmu:13119 mmu:230639 mmu:277753 mmu:435802 mmu:640109 mmu:666168 Homology Mapping from Mus musculus to Homo sapiens: Original ID = L:277753
- ADIPOQ: symbol species_117; initial 0; Ensembl ENSG00000181092. Original kegg element: gene;53;mmu:11450 Homology Mapping from Mus musculus to Homo sapiens: Original ID = L:11450
- SCD: symbol species_118; initial 0; Ensembl ENSG00000099194. Original kegg element: gene;55;mmu:20249 mmu:20250 mmu:30049 mmu:329065 Homology Mapping from Mus musculus to Homo sapiens: Original ID = L:20249
- GK3P: symbol species_119; initial 0; Ensembl ENSG00000229894. Original kegg element: gene;8;mmu:14626 mmu:14933 Homology Mapping from Mus musculus to Homo sapiens: Original ID = L:14933
- ACSL5: symbol species_120; initial 0; Ensembl ENSG00000197142. Original kegg element: gene;28;mmu:14081 mmu:216739 mmu:328845 mmu:433256 mmu:50790 mmu:74205 mmu:94180 Homology Mapping from Mus musculus to Homo sapiens: Original ID = L:433256
- cytochrome P450 4A14-like: symbol species_121; initial 0. Original kegg element: gene;24;mmu:100040843 mmu:13117 mmu:13118 mmu:13119 mmu:230639 mmu:277753 mmu:435802 mmu:640109 mmu:666168
- eicosanoid: symbol species_122; initial 0; CHEBI:23899
- f49a1: symbol species_123; initial 0
- NSAIDs: symbol species_124; initial 0; CHEBI:35475
- CPT1C: symbol species_125; initial 0; Ensembl ENSG00000169169. Original kegg element: gene;27;mmu:12894 mmu:12895 mmu:78070 Homology Mapping from Mus musculus to Homo sapiens: Original ID = L:78070
- CYP4A11: symbol species_126; initial 0; Ensembl ENSG00000187048. Original kegg element: gene;24;mmu:100040843 mmu:13117 mmu:13118 mmu:13119 mmu:230639 mmu:277753 mmu:435802 mmu:640109 mmu:666168 Homology Mapping from Mus musculus to Homo sapiens: Original ID = L:13119
- APOA2: symbol species_127; initial 0; Ensembl ENSG00000158874. Original kegg element: gene;46;mmu:11807 Homology Mapping from Mus musculus to Homo sapiens: Original ID = L:11807
- ACAA1: symbol species_128; initial 0; Ensembl ENSG00000060971. Original kegg element: gene;21;mmu:113868 mmu:235674 Homology Mapping from Mus musculus to Homo sapiens: Original ID = L:113868

Reactions
1. d4537 (biochemical reaction): cd2f5 => Fatty acid transport
2. e84ca (biochemical reaction): e5513 => Fatty acid transport
3. eaaea (biochemical reaction): b2604 => Fatty acid oxidation
4. de65b (biochemical reaction): cd2f5 => Lipogenesis
5. idd47ac02 (biochemical reaction): Ubc => Ubiquitination
6. b1f6e (biochemical reaction): e5513 => f49a1
7. b2fd9 (biochemical reaction): cd2f5 => d38df
8. ec99e (biochemical reaction): e5513 => d38df
9. d0b28 (biochemical reaction): 9-cis-Retinoic acid => b2604
   PCrel;49;17 activation; -->
10. c5cb9: mmu:225579 mmu:26457 mmu:26458 mmu:26459 mmu:26569 => ccaaf
   catalyst: mmu:11770 mmu:12140 mmu:14077 mmu:14079 mmu:14080 mmu:16204 mmu:16592
11. eb591: CD36 (species_12) => unsaturated fatty acids (species_5)
   catalyst: mmu:11770 mmu:12140 mmu:14077 mmu:14079 mmu:14080 mmu:16204 mmu:16592
12. ecd75 (biochemical reaction): b2604 => d38df
13. fdc1d (biochemical reaction): ebf78 => Cell survival
14. f7b06 (biochemical reaction): e5513 => Lipogenesis
15. b7c85 (biochemical reaction): cd2f5 => Cholesterol metabolism
16. b862c (biochemical reaction): b2604 => ebf78
17. ba1c5 (biochemical reaction): UCP1 => Adaptive thermogenesis
18. cf710 (biochemical reaction): cd2f5 => Fatty acid oxidation
19. c4210 (biochemical reaction): unsaturated fatty acids (species_5) => PPARD
   PCrel;4;15 activation; -->
20. c120f: mmu:225579 mmu:26457 mmu:26458 mmu:26459 mmu:26569 => unsaturated fatty acids (species_5)
   catalyst: mmu:11770 mmu:12140 mmu:14077 mmu:14079 mmu:14080 mmu:16204 mmu:16592
21. f4b03 (biochemical reaction): b2604 => UCP1
22. ef92b (biochemical reaction): b2604 => Ubc
23. f5a3e (biochemical reaction): b2604 => Fatty acid transport
24. ef236: mmu:225579 mmu:26457 mmu:26458 mmu:26459 mmu:26569 => cfbae
   catalyst: mmu:11770 mmu:12140 mmu:14077 mmu:14079 mmu:14080 mmu:16204 mmu:16592
25. e854e (biochemical reaction): 9-cis-Retinoic acid => e5513
   PCrel;49;17 activation; -->
26. bbd4f (biochemical reaction): e5513 => Cholesterol metabolism
27. bde91 (biochemical reaction): 9-cis-Retinoic acid => cd2f5
   PCrel;4;15 activation; -->
28. c3794 (biochemical reaction): e5513 => Fatty acid oxidation
29. ab94a (biochemical reaction): cd2f5 => UCP1
30. a5a0f (biochemical reaction): ccaaf => PPARA
   PCrel;1;14 activation; -->
31. idfd9ee507 (biochemical reaction): cd2f5 => Ketogenesis
32. d87a9 (biochemical reaction): cfbae => PPARG
   PCrel;4;15 activation; -->
33. idc0f50852: CD36 (species_12) => ccaaf
   catalyst: mmu:11770 mmu:12140 mmu:14077 mmu:14079 mmu:14080 mmu:16204 mmu:16592
34. ac886: CD36 (species_12) => cfbae
   catalyst: mmu:11770 mmu:12140 mmu:14077 mmu:14079 mmu:14080 mmu:16204 mmu:16592
35. b4383 (biochemical reaction): e5513 => UCP1
36. f54f9 (biochemical reaction): cd2f5 => Lipid transport